Pathway figure: Notch Signaling Pathway in Non-Alcoholic Fatty Liver Disease
Paper: The Role of Notch Signaling Pathway in Non-Alcoholic Fatty Liver Disease. Hao Xu, et al. Front Mol Biosci. 2021;8:792667. PMC8652134, F3
Automatic matches of the figure's words to Homo sapiens gene names (unchecked): PCK1, NOTCH1, TG, PRDX6, JAG1

Caption: Overview of potential therapeutic targets of Notch signal pathway in NAFLD. Summarize the recent critical advances evolving Notch signaling in the NAFLD. Intrahepatic lipid levels depend on the balance between lipid acquisition and disposal. Therefore, lipid accumulation is the result of uptake of fatty acids and de novo lipogenesis exceeding export as VLDL and oxidation of fatty acid, which is also a main pathophysiological change of NAFLD. The five potential pathways to intervene in NAFLD are focused on (1) hepatic lipid accumulation, (2) insulin resistance, (3) oxidative stress, (4) inflammation and fibrogenesis, and (5) autophagy (lipophagy) progression. Although several aspects of these functions remain to be fully understood, these findings offer an intriguing rationale for investigating Notch-based therapies in patients with NAFLD. Furthermore, the “hepatokines” secreted by hepatocytes may help reveal the complex molecular regulation in NAFLD. (NICD, Notch intracellular domain; FFAs, free fatty acids; mTORC1, mammalian target of rapamycin complex one; FOXO1, factor forkhead box protein O1; G6PC, glucose-6-phosphatase catalytic subunit; PCK1, phosphoenolpyruvate carboxy kinase; TGs, triglycerides; VLDL, very-low-density lipoprotein; ROS, reactive oxygen species; PRDX6, peroxiredoxin 6; ECM, extracellular matrix; HSC, hepatic stellate cell; LSEC, liver sinusoids endothelial cell).
